Olfr843 (MGI:MGI:3030677)
Organism: Mus musculus
Type: Gene Ontology causal activity model

Annotated activities:
- Or7g25 acts causally upstream of or within sensory perception of smell [PMID 14611657]
- Or7g25 acts causally upstream of or within G protein-coupled receptor signaling pathway [PMID 14611657]
- Or7g25 has olfactory receptor activity [PMID 14611657]
Other statements:
- Or7g25 (located in membrane) [PMID 14611657]